Organism: Yersinia pestis (strain Pestoides F)

Sub-pathway: malonyl-CoA from acetyl-CoA
Step 1 of 1: Acetyl-coenzyme A carboxylase carboxyl transferase subunit alpha, gene accA (YPDSF_1652), UniProt A4TL75, EC 2.1.3.15
  N(6)-carboxybiotinyl-L-lysyl-[protein] + acetyl-CoA = N(6)-biotinyl-L-lysyl-[protein] + malonyl-CoA [RHEA:54728]
  Location: Cytoplasm
  Evidence for the pathway: by sequence model
Step 1 of 1: Acetyl-coenzyme A carboxylase carboxyl transferase subunit beta, gene accD (YPDSF_1993), UniProt A4TM62, EC 2.1.3.15
  N(6)-carboxybiotinyl-L-lysyl-[protein] + acetyl-CoA = N(6)-biotinyl-L-lysyl-[protein] + malonyl-CoA [RHEA:54728]
  Cofactors: Zn(2+)
  Location: Cytoplasm
  Evidence for the pathway: by sequence model

Pathway: malonyl-CoA biosynthesis (lipid metabolism) in Yersinia pestis (strain Pestoides F).
